lpar2b (ZFIN:ZDB-GENE-051120-99)
Organism: Danio rerio
Type: Gene Ontology causal activity model

Annotated activities:
- lpar2b has lysophosphatidic acid receptor activity [PMID 21971049]
- lpar2b acts causally upstream of or within angiogenesis [PMID 21971049]